Compound: Benzo[a]fluorene
KEGG compound C19343
Also called: 11H-Benzo[a]fluorene

Properties:
- Formula: C17H12
- Exact mass: 216.0939
- Mol weight: 216.28

Cross-references:
- CAS: 238-84-6
- PubChem: 124490015
